(R)-2-hydroxy-4-methylpentanoate CoA-transferase
Rhea reaction RHEA:49440

Enzyme classification: EC 2.8.3.24, (R)-2-hydroxy-4-methylpentanoate CoA-transferase
Equation: 4-methylpentanoyl-CoA + (2R)-hydroxy-4-methylpentanoate = (R)-2-hydroxy-4-methylpentanoyl-CoA + 4-methylpentanoate
Participants:
- 4-methylpentanoyl-CoA [4-methylpentanoyl-CoA(4−)]: CHEBI:131445; formula C27H42N7O17P3S, charge -4; SMILES CC(C)CCC(=O)SCCNC(=O)CCNC(=O)[C@H](O)C(C)(C)COP(=O)([O-])OP(=O)([O-])OC[C@H]1O[C@@H](n2cnc3c(N)ncnc32)[C@H](O)[C@@H]1OP(=O)([O-])[O-]
- (2R)-hydroxy-4-methylpentanoate [(R)-2-hydroxy-4-methylpentanoate]: CHEBI:55535; formula C6H11O3, charge -1; SMILES CC(C)C[C@@H](O)C(=O)[O-]
- (R)-2-hydroxy-4-methylpentanoyl-CoA [(R)-2-hydroxy-4-methylpentanoyl-CoA(4−)]: CHEBI:87119; formula C27H42N7O18P3S, charge -4; SMILES CC(C)C[C@@H](O)C(=O)SCCNC(=O)CCNC(=O)[C@H](O)C(C)(C)COP(=O)([O-])OP(=O)([O-])OC[C@H]1O[C@@H](n2cnc3c(N)ncnc32)[C@H](O)[C@@H]1OP(=O)([O-])[O-]
- 4-methylpentanoate [isocaproate]: CHEBI:74904; formula C6H11O2, charge -1; SMILES CC(C)CCC(=O)[O-]
Reaction SMILES (left to right): CC(C)CCC(=O)SCCNC(=O)CCNC(=O)[C@H](O)C(C)(C)COP(=O)([O-])OP(=O)([O-])OC[C@H]1O[C@@H](N2C=NC3=C2N=CN=C3N)[C@H](O)[C@@H]1OP(=O)([O-])[O-].CC(C)C[C@@H](O)C(=O)[O-]>>CC(C)C[C@@H](O)C(=O)SCCNC(=O)CCNC(=O)[C@H](O)C(C)(C)COP(=O)([O-])OP(=O)([O-])OC[C@H]1O[C@@H](N2C=NC3=C2N=CN=C3N)[C@H](O)[C@@H]1OP(=O)([O-])[O-].CC(C)CCC(=O)[O-]
Status: approved, chemically balanced.
Gene Ontology function: GO:0043712 (R)-2-hydroxy-4-methylpentanoate CoA-transferase activity
Cross-references: MetaCyc RXN-16246; KEGG R11462

Enzymes curated in Swiss-Prot (1 proteins, 1 organisms):
- Clostridioides difficile (Peptoclostridium difficile): hadA, (R)-2-hydroxy-4-methylpentanoate CoA-transferase (Q5U921; physiological direction left-to-right; experimental; PMID:16957230)

Literature: PMID:16957230
